Reaction: NADP+ 2'-phosphohydrolase
KEGG reaction R00118

Equation:
NADP+ + H2O <=> Orthophosphate + NAD+

Compounds:
H2O (C00001, H2O)
NAD+ (C00003, C21H28N7O14P2)
NADP+ (C00006, C21H29N7O17P3)
Orthophosphate (C00009, H3PO4)

Substrate-product pairs:
NADP+ / Orthophosphate (RC00005)
NAD+ / NADP+ (RC00078)

Pathways:
Nicotinate and nicotinamide metabolism (map00760)

Enzymes:
nocturnin (EC 3.1.3.108)
(EC 3.1.3.-)

Cross-references:
RHEA: 28053
